Pathway: methanogenesis from CO(2)
Organism: Methanohalobium evestigatum (strain ATCC BAA-1072 / DSM 3721 / NBRC 107634 / OCM 161 / Z-7303)

Class: One-carbon metabolism

Sub-pathway: methyl-coenzyme M from 5,10-methylene-5,6,7,8-tetrahydromethanopterin
Step 2 of 2: Tetrahydromethanopterin S-methyltransferase subunit A, gene mtrA (Metev_2020), UniProt D7EBK7, EC 7.2.1.4
  5-methyl-5,6,7,8-tetrahydromethanopterin + coenzyme M + 2 Na(+)(in) = 5,6,7,8-tetrahydromethanopterin + methyl-coenzyme M + 2 Na(+)(out) [RHEA:53492]
  Cofactors: 5-hydroxybenzimidazolylcob(I)amide
  Location: Cell membrane; Single-pass membrane protein
  Function: Part of a complex that catalyzes the formation of methyl-coenzyme M and tetrahydromethanopterin from coenzyme M and methyl-tetrahydromethanopterin. This is an energy-conserving, sodium-ion translocating step.
  Evidence for the pathway: by sequence model
